Regulog: AAur_2567 - Micrococcineae
Species: Micrococcineae
Database: RegPrecise 3
Biological process: Multidrug resistance; Multidrug efflux
Regulator family: GntR/Others
Regulator type: Transcription factor
Genomes: Brevibacterium linens BL2 (3 genes); Renibacterium salmoninarum ATCC 33209 (1 genes); Arthrobacter aurescens TC1 (3 genes); Kocuria rhizophila DC2201 (3 genes); Brachybacterium faecium DSM 4810 (3 genes); Arthrobacter chlorophenolicus A6 (3 genes); Beutenbergia cavernae DSM 12333 (6 genes); Jonesia denitrificans DSM 20603 (3 genes); Kytococcus sedentarius DSM 20547 (3 genes)
Most common sites: CATGGTTAGTTAGTTGAGTAACTAACCAAC, TTAGGTTAGTTGTATGAGTAATGAACCGGC, TATGGTTAGTTACATGAGTAATGAACCAGT, TGTGGTTCCTTAGTAAAGTAATGAACCAAG, CATGGTTCATTAGTGGAGTAATGAACCAAC, CATGGTTAGTTAGTCAAGTAAGTAACCAAC

Regulated gene orthologs, most conserved first:
- AAur_2567 (Transcriptional regulator, GntR family): 9 of 9 genomes (BlinB01001376, RSal33209_1480, AAur_2567, KRH_20790, Bfae_06980, Achl_2889, Bcav_0486, Jden_1559, Ksed_02920)
- lp_2743 (ABC-type multidrug transport system, ATPase component): 8 of 9 genomes (BlinB01001377, AAur_2566, KRH_20780, Bfae_06990, Achl_2888, Bcav_0485, Jden_1558, Ksed_02930)
- lp_2744 (ABC-type multidrug transport system, permease component): 8 of 9 genomes (BlinB01001378, AAur_2565, KRH_20770, Bfae_07000, Achl_2887, Bcav_0484, Jden_1557, Ksed_02940)
